Organism: Influenza A virus (A/Queensland/7/70(H3N2))
EC: 3.2.1.18
Specific function: Catalyzes the removal of terminal sialic acid residues from viral and cellular glycoconjugates. Cleaves off the terminal sialic acids on the glycosylated HA during virus budding to facilitate virus release. Additionally helps virus spread through the circulation by further removing sialic acids from the cell surface. These cleavages prevent self-aggregation and ensure the efficient spread of the progeny virus from cell to cell. Otherwise, infection would be limited to one round of replication. Described as a receptor-destroying enzyme because it cleaves a terminal sialic acid from the cellular receptors. May facilitate viral invasion of the upper airways by cleaving the sialic acid moieties on the mucin of the airway epithelial cells. Likely to plays a role in the budding process through its association with lipid rafts during intracellular transport. May additionally display a raft-association independent effect on budding. Plays a role in the determination of host range restriction on replication and virulence. Sialidase activity in late endosome/lysosome traffic seems to enhance virus replication.
Domains: Neur (PF00064)

## Gene Ontology
Biological process: viral budding from plasma membrane; carbohydrate metabolic process
Cellular component: virion membrane; host cell plasma membrane; integral to membrane
Molecular function: exo-alpha-(2->8)-sialidase activity; exo-alpha-(2->6)-sialidase activity; exo-alpha-(2->3)-sialidase activity; metal ion binding

## References
PMID 15380362, PMID 16192481, PMID 15567494, PMID 15744059

Protein: Neuraminidase (gene NA, UniProt Q6XTM7, HMDBP14296)